Arsa (Arylsulfatase A, P50428), Mus musculus

Lipid metabolism enzyme curated in SwissLipids (SLP:000000914). Curated reactions: 1.

- Sulfogalactosyl ceramide (d18:1(4E)) + H2O => Galactosyl ceramide (d18:1(4E)) + H+ + sulfate [RHEA:21301]